A KEGG ortholog group

## Reactions catalysed
- Nitrite + Acceptor + H2O <=> Nitrate + Reduced acceptor (R00798)
- 2 Ferricytochrome c + Nitrite + H2O <=> Nitrate + 2 Ferrocytochrome c + 2 H+ (R01106)

## Pathways
- Nitrogen metabolism (map00910)
- Metabolic pathways (map01100)
- Microbial metabolism in diverse environments (map01120)
- Nitrogen cycle (map01310)

## Modules
- Assimilatory nitrate reduction, nitrate => ammonia (M00531)

The ortholog described above: assimilatory nitrate reductase catalytic subunit
KEGG ortholog K00372
Symbol: nasC, nasA
EC: 1.7.99.-

## Genes in model organisms
- Bacillus subtilis subsp. subtilis 168: nasC
- Pseudomonas aeruginosa PAO1: PA1779

## Cross-references
- COG: COG0243
- GO: 0008940

## References
- Ogawa K et al. The nasB operon and nasA gene are required for nitrate/nitrite assimilation in Bacillus subtilis. J Bacteriol 177:1409-13 (1995) PMID:7868621
- Lin JT et al. Structures of genes nasA and nasB, encoding assimilatory nitrate and nitrite reductases in Klebsiella pneumoniae M5al. J Bacteriol 175:2370-8 (1993) PMID:8468296
